Organism: Homo sapiens
Location: Nucleus; Cytoplasm; nucleolus
General function: Translation, ribosomal structure and biogenesis
Specific function: Related to nucleologenesis, may play a role in the maintenance of the fundamental structure of the fibrillar center and dense fibrillar component in the nucleolus. It has intrinsic GTPase and ATPase activities. May play an important role in transcription catalyzed by RNA polymerase I
Domains: SRP40_C (PF05022)

## Associated metabolites
Guanosine triphosphate

## References
PMID 15489334, PMID 19608861, PMID 18669648, PMID 19690332, PMID 15302935, PMID 17081983, PMID 17924679, PMID 18187866, PMID 19413330, PMID 15164054, PMID 16964243, PMID 17287340, PMID 17693683, PMID 18318008, PMID 15144186, PMID 19007248, PMID 7584026, PMID 7657714, PMID 8630004, PMID 9016786, PMID 10567578

Protein: Nucleolar and coiled-body phosphoprotein 1 (gene NOLC1, UniProt Q14978, HMDBP10756, locus 10q24.32); also called 140 kDa nucleolar phosphoprotein, HCV NS5A-transactivated protein 13, Hepatitis C virus NS5A-transactivated protein 13, Nopp140, Nucleolar 130 kDa protein, Nucleolar phosphoprotein p130